conserved hypothetical protein (PA4940); also called yjeT

Organism: Pseudomonas aeruginosa PAO1
Location: Cytoplasmic Membrane